Olfr806 (MGI:MGI:3030640)
Organism: Mus musculus
Type: Gene Ontology causal activity model

Annotated activities:
- Or6c213 acts causally upstream of or within G protein-coupled receptor signaling pathway [sequence alignment: PMID 14611657]
- Or6c213 acts causally upstream of or within sensory perception of smell [sequence alignment: PMID 14611657]
- Or6c213 has olfactory receptor activity [sequence alignment: PMID 14611657]
Other statements:
- Or6c213 (located in membrane) [sequence alignment: PMID 14611657]